Left side:
- prostaglandin D2 [prostaglandin D2(1−)]: CHEBI:57406; formula C20H31O5, charge -1; SMILES CCCCC[C@H](O)/C=C/[C@H]1C(=O)C[C@H](O)[C@@H]1C/C=C\CCCC(=O)[O-]
- NADPH [NADPH(4−)]: CHEBI:57783; formula C21H26N7O17P3, charge -4; SMILES NC(=O)C1=CN([C@@H]2O[C@H](COP(=O)([O-])OP(=O)([O-])OC[C@H]3O[C@@H](n4cnc5c(N)ncnc54)[C@H](OP(=O)([O-])[O-])[C@@H]3O)[C@@H](O)[C@H]2O)C=CC1
- H(+) [hydron]: CHEBI:15378; formula H, charge 1; SMILES [H+]
Right side:
- 11beta-prostaglandin F2 [11-epi-prostaglandin F2α(1−)]: CHEBI:85173; formula C20H33O5, charge -1; SMILES CCCCC[C@H](O)/C=C/[C@@H]1[C@@H](C/C=C\CCCC(=O)[O-])[C@@H](O)C[C@@H]1O
- NADP(+) [NADP(3−)]: CHEBI:58349; formula C21H25N7O17P3, charge -3; SMILES NC(=O)c1ccc[n+]([C@@H]2O[C@H](COP(=O)([O-])OP(=O)([O-])OC[C@H]3O[C@@H](n4cnc5c(N)ncnc54)[C@H](OP(=O)([O-])[O-])[C@@H]3O)[C@@H](O)[C@H]2O)c1
Reaction SMILES (left to right): CCCCC[C@H](O)/C=C/[C@H]1C(=O)C[C@H](O)[C@@H]1C/C=C\CCCC(=O)[O-].NC(=O)C1=CN([C@@H]2O[C@H](COP(=O)([O-])OP(=O)([O-])OC[C@H]3O[C@@H](N4C=NC5=C4N=CN=C5N)[C@H](OP(=O)([O-])[O-])[C@@H]3O)[C@@H](O)[C@H]2O)C=CC1.[H+]>>CCCCC[C@H](O)/C=C/[C@@H]1[C@@H](C/C=C\CCCC(=O)[O-])[C@@H](O)C[C@@H]1O.NC(=O)C1=CC=C[N+]([C@@H]2O[C@H](COP(=O)([O-])OP(=O)([O-])OC[C@H]3O[C@@H](N4C=NC5=C4N=CN=C5N)[C@H](OP(=O)([O-])[O-])[C@@H]3O)[C@@H](O)[C@H]2O)=C1
Status: approved, chemically balanced.

Enzymes curated in Swiss-Prot (4 proteins, 3 organisms):
- Homo sapiens (Human): AKR1C3, Aldo-keto reductase family 1 member C3 (P42330; physiological direction left-to-right; experimental; PMID:10622721, PMID:15047184, PMID:20036328); AKR1C2, Aldo-keto reductase family 1 member C2 (P52895; experimental; PMID:9716498)
- Bos taurus (Bovine): AKR1C3, Aldo-keto reductase family 1 member C3 (P05980; physiological direction left-to-right; by similarity)
- Pongo abelii (Sumatran orangutan) (Pongo pygmaeus abelii): AKR1C3, Aldo-keto reductase family 1 member C3 (Q5R7C9; physiological direction left-to-right; by similarity)

Literature: PMID:20036328, PMID:15047184, PMID:10622721

These participants make up RHEA:45316: prostaglandin D2 + NADPH + H(+) = 11beta-prostaglandin F2 + NADP(+)
Gene Ontology function: GO:0036131 prostaglandin D2 11-ketoreductase activity
Cross-references: Reactome R-HSA-2161614.4; KEGG R02799
Specific form of: a secondary alcohol + NADP(+) = a ketone + NADPH + H(+) (RHEA:19257)
